Phosphatidyl-N-methylethanolamine (cpd11829) in ModelSEED biochemistry

formula C8H14NO8PR2, charge 0, mass 284.0; SMILES *C(=O)OCC(COP(=O)([O-])OCC[NH2+]C)OC(*)=O

Synonyms: Phosphatidyl-N-methylethanolamine, yeast-specific

KEGG C01241; BiGG ptdmeeta_SC

Formed in:
- S-Adenosyl-L-methionine + Phosphatidylethanolamine <=> S-Adenosyl-homocysteine + H+ + Phosphatidyl-N-methylethanolamine (rxn06091, EC 2.1.1.17)
- S-Adenosyl-L-methionine + 0.01 Phosphatidylethanolamine <=> S-Adenosyl-homocysteine + 0.01 Phosphatidyl-N-methylethanolamine (rxn09543)
- S-Adenosyl-L-methionine + psetha_BS <=> S-Adenosyl-homocysteine + H+ + Phosphatidyl-N-methylethanolamine (rxn30099)
- CDP-N-methylethanolamine + 1,2-Diacyl-sn-glycerol <=> CMP + H+ + Phosphatidyl-N-methylethanolamine (rxn32652, EC 2.7.8.-)
Consumed in:
- S-Adenosyl-L-methionine + Phosphatidyl-N-methylethanolamine <=> S-Adenosyl-homocysteine + H+ + Phosphatidyl-N-dimethylethanolamine (rxn06376, EC 2.1.1.71)
- S-Adenosyl-L-methionine + 0.01 Phosphatidyl-N-methylethanolamine <=> S-Adenosyl-homocysteine + 0.01 Phosphatidyl-N-dimethylethanolamine (rxn09545)